# mmu-miR-697

Organism: Mus musculus
Source: miRTarBase
Content: experimentally tested microRNA to target interactions; genes are those of the organism named

Weak evidence from HITS-CLIP, PMID 21258322 (11):
- Csmd1 (CUB and Sushi multiple domains 1)
- Dennd5b (DENN domain containing 5B)
- Fign (fidgetin)
- Ifnar1 (interferon (alpha and beta) receptor 1)
- Lars2 (leucyl-tRNA synthetase, mitochondrial)
- Selenoi (selenoprotein I)
- Slc25a16 (solute carrier family 25 (mitochondrial carrier, Graves disease autoantigen), member 16)
- Spag7 (sperm associated antigen 7)
- Tacc1 (transforming, acidic coiled-coil containing protein 1)
- Trp53rka (transformation related protein 53 regulating kinase A)
- Wtap (WT1 associating protein)

Weak evidence from HITS-CLIP, PMID 23142080 (1):
- Tstd2 (thiosulfate sulfurtransferase (rhodanese)-like domain containing 2)

Weak evidence from HITS-CLIP, PMID 23597149 (2):
- Atp5mc3 (ATP synthase membrane subunit c locus 3)
- Pdpk1 (3-phosphoinositide dependent protein kinase 1)

Weak evidence from HITS-CLIP, PMID 25083871 (3):
Csnk1g1, Nat8l, Spata4
